Fission Yeast TORC2 Signaling Pathway Ensures Cell Proliferation under Glucose-Limited, Nitrogen-Replete Conditions
Fission Yeast TORC2 Signaling Pathway Ensures Cell Proliferation under Glucose-Limited, Nitrogen-Replete Conditions. Yusuke Toyoda, et al. Biomolecules. 2021 Oct;11(10):1465. PMC8533292, F1

The TORC2-Gad8/AKT signaling pathway ensures cell-surface localization of the S. pombe hexose transporter, Ght5.
